Pathway figure: Regulation and potential roles of m6A modifications in early embryonic development and immune tolerance at the maternal-fetal interface
Paper: The regulation and potential roles of m6A modifications in early embryonic development and immune tolerance at the maternal-fetal interface. Hong Liu, et al. Front Immunol. 2022;13:988130. PMC9549360, F4
Candidate Homo sapiens genes, from OCR of the figure and alias matching: YTHDF2, METTL3, NOD1, YTHDF1, FTO, STAT1, SOCS1, MTOR, DDIT4, TLR4, IGF2BP2
Candidate Mus musculus genes, from OCR of the figure and alias matching: Ythdf2, Mettl3, Nod1, Ythdf1, Fto, Stat1, Socs1, Mtor, Ddit4, Igf2bp2

Caption: Macrophage polarization was modified by m6A methylation in different environments. (A) Mettl3 ablation macrophages produced little TNF-α with LPS stimulation. Mettl3 downregulation in macrophages significantly increased the proinflammatory cytokines TNF-α, IL-6 and NO by increasing NOD1 and RIPK2 via YTHDF1 and YTHDF2, respectively. Mettl3 and YTHDF2 cooperatively degraded PGC-1α mRNA in oxLDL-treated monocytes. (B) Myeloid lineage-restricted Mettl3 deletion protected mice from age-related and diet-induced development of innate immunity-driven nonalcoholic fatty liver disease (NAFLD) and obesity by decreasing mTOR expression and the NF-κB pathway by targeting DDIT4. (C) FTO deficiency inhibited both M1 and M2 polarization by suppressing the NF-κB signaling pathway and decreasing the stability of STAT and PPAR-γ via YTHDF2 involvement, therefore blocking macrophage activation. (D) The loss of Mettl14 decreased the demethylase Socs1 mRNA to activate TLR4/NF-κB signaling. In addition, IGF2BP2-/- macrophages were refractory to IL-4-induced activation to regulate the switch of M1 to M2 subtypes in a m6A-dependent manner.
